Galactosyl ceramide (d18:1(4E))
===============================

SwissLipids class SLM:000000926.
Abbreviation: GalCer(d18:1(4E))
Synonyms: Galactosyl ceramide(d18:1(4E)) | N-acyl-1-O-beta-D-galactosyl-sphing-4-enine
Parent class: Beta-D-galactosylceramide; Hexosyl ceramide
Formula: C25H46NO8R
SMILES: C(=C/CCCCCCCCCCCCC)[C@@H](O)[C@@H](NC(=O)*)CO[C@H]1[C@@H]([C@H]([C@H]([C@H](O1)CO)O)O)O
ChEBI: CHEBI:18390
Lipid structures in the class: 89
PMIDs: 16934889, 23532839, 24294900, 8399327, 8713090, 8830034

Galactosyl ceramide (d18:1(4E)) => Galactosyl ceramide (d18:1(4E)) (RHEA:38900), catalysed by Ano6 (Mus musculus), Ano4 (Mus musculus), Ano7 (Mus musculus), Ano9 (Mus musculus), Ano3 (Mus musculus)
Galactosyl ceramide (d18:1(4E)) + H2O => Ceramide (d18:1(4E)) + D-galactose (RHEA:14298), catalysed by GALC (Homo sapiens)
3'-phosphoadenosine-5'-phosphosulfate + Galactosyl ceramide (d18:1(4E)) => adenosine 3',5'-bisphosphate + Sulfogalactosyl ceramide (d18:1(4E)) + H+ (RHEA:20614), catalysed by GAL3ST1 (Homo sapiens)
CMP-N-acetyl-beta-neuraminate + Galactosyl ceramide (d18:1(4E)) => CMP(2-) + H+ + Ganglioside GM4 (d18:1) (RHEA:47601), catalysed by ST3GAL5 (Homo sapiens)
Ceramide (d18:1(4E)) + UDP-alpha-D-galactose => Galactosyl ceramide (d18:1(4E)) + H+ + UDP (RHEA:13094), catalysed by Ugt8 (Rattus norvegicus)
Sulfogalactosyl ceramide (d18:1(4E)) + H2O => Galactosyl ceramide (d18:1(4E)) + H+ + sulfate (RHEA:21301), catalysed by ARSA (Homo sapiens), Arsa (Mus musculus)
Proteins acting on it or on its members in Mus musculus (Mouse): Ano6 (Anoctamin-6), Ano4 (Anoctamin-4), Ano7 (Anoctamin-7), Ano9 (Anoctamin-9), Ano3 (Anoctamin-3), Arsa (Arylsulfatase A)
Proteins acting on it or on its members in Homo sapiens (Human): GALC (Galactocerebrosidase), GAL3ST1 (Galactosylceramide sulfotransferase), ST3GAL5 (Lactosylceramide alpha-2,3-sialyltransferase), ARSA (Arylsulfatase A)
Proteins acting on it or on its members in Rattus norvegicus (Rat): Ugt8 (2-hydroxyacylsphingosine 1-beta-galactosyltransferase)